a catechol (Homo sapiens): relations recorded in HumanCyc
The pairs below are inferred automatically from reactions and complexes. Any citations are for those, not for the pair itself.

a catechol is used to produce S-adenosyl-L-homocysteine zwitterion; guaiacols.
a catechol reacts with S-adenosyl-L-methionine zwitterion.